HSP90/IKK‐rich small extracellular vesicles activate pro‐angiogenic melanoma‐associated fibroblasts via the NF‐KB/CXCL1 axis
HSP90/IKK‐rich small extracellular vesicles activate pro‐angiogenic melanoma‐associated fibroblasts via the NF‐κB/CXCL1 axis. Hokeung Tang, et al. Cancer Sci. 2022 Apr;113(4):1168-1181. PMC8990732, F7

Hypoxic stress could promote enrichment of chaperone HSP90 and its client protein p‐IKKα/β in melanoma‐derived small extracellular vesicles (sEVs). Small extracellular vesicles derived from melanoma cells, especially hypoxic melanoma cells, could activate the IKK/IκB/NF‐κB signaling pathway and promote CXCL1 expression in cancer‐associated fibroblasts (CAFs). Elevated CXCL1 secretion from CAFs was able to promote tumor angiogenesis. CXCR, CXCL receptor

Candidate Homo sapiens genes, from OCR of the figure and alias matching: HSP90AA1, HSP90B1, TRAP1, HSP90AB1, CHUK, IKBKB, CXCL11, NFKB1, IKBKG, IKBKE, TBK1, TBX1
